# 2-Hydroxy-1-(2,4,6-trihydroxyphenyl)-3-(3,4-dihydroxyphenyl)propan-1-one
KEGG compound C22566

## Reactions
* Taxifolin + NADH + H+ <=> 2-Hydroxy-1-(2,4,6-trihydroxyphenyl)-3-(3,4-dihydroxyphenyl)propan-1-one + NAD+ (R13070)
